MNXR142746: DM Ser Gly FSLASH Ala X Gly LPAREN ly RPAREN

Reaction: Protein serine (MNXM728739) [side 1] = Protein serine (MNXM728739) [side 2]
Mass and charge balanced. Transport between compartments.
Compounds:
- Protein serine (MNXM728739; chebi:8572), C4H6N2O3*2, charge 0, SMILES [*]NC(=O)[C@H](CO)NC([*])=O

The same reaction in each source database:
- BiGG DM_Ser_Gly_Ala_X_Gly_l (DM Ser Gly FSLASH Ala X Gly LPAREN ly RPAREN): Protein-linked serine residue (glycosaminoglycan attachment site) [model boundary] = Protein-linked serine residue (glycosaminoglycan attachment site) [lysosome]
- BiGG HMR_7198 (HMR 7198): Protein-linked serine residue (glycosaminoglycan attachment site) [endoplasmic reticulum] = Protein-linked serine residue (glycosaminoglycan attachment site) [lysosome]
- BiGG HMR_7199 (HMR 7199): Protein-linked serine residue (glycosaminoglycan attachment site) [lysosome] = Protein-linked serine residue (glycosaminoglycan attachment site) [cytosol]
- BiGG HMR_7431 (HMR 7431): Protein-linked serine residue (glycosaminoglycan attachment site) [Golgi] = Protein-linked serine residue (glycosaminoglycan attachment site) [cytosol]
- BiGG HMR_7432 (HMR 7432): Protein-linked serine residue (glycosaminoglycan attachment site) [lysosome] = Protein-linked serine residue (glycosaminoglycan attachment site) [Golgi]
- BiGG SK_Ser_Gly_Ala_X_Gly_r (Sink Ser Gly Ala X Gly, Endoplasmic Reticulum): Protein-linked serine residue (glycosaminoglycan attachment site) [model boundary] = Protein-linked serine residue (glycosaminoglycan attachment site) [endoplasmic reticulum]
